# Zur regulon

Organism: Oenococcus oeni PSU-1
Source: RegPrecise 3
Regulator type: Transcription factor
Regulation mode: repressor
Size: 4 genes in 3 operons
Method: comparative genomics reconstruction; positions are relative to the first gene's start codon

Regulated operons:
Operon zur
  Sites: TTAATGGTAAATATTACTTTTAC at -95 (score 5.4); TACTTAGTAATGATTACTTGTTA at -53 (score 6)
  zur (OEOE_1189): Zinc homeostasis transcriptional regulator Zur, Fur family
Operon lp_0947
  Site: TAAATAGTAATAATTACTTTTAA at -42 (score 6.6)
  lp_0947 (OEOE_0084): Conserved hypothetical protein
Operon znuA-znuC
  Sites: TAACAAGTAATCATTACTAAGTA at -118 (score 6); GTAAAAGTAATATTTACCATTAA at -76 (score 5.5)
  znuA (OEOE_1188): Zinc ABC transporter, substrate-binding protein
  znuC (OEOE_1187): Zinc ABC transporter, ATP-binding protein

Biological process: Zinc homeostasis
Effector: Zinc ion, (Zn2+)
Regulator family: FUR
Regulator locus tag: OEOE_1189
Regulog: Zur - Lactobacillaceae
